Reaction catalysed:
- beta-cyclopiazonate + A = alpha-cyclopiazonate + AH2
Rhea reactions: beta-cyclopiazonate + A = alpha-cyclopiazonate + AH2 (RHEA:14525)
Cofactors recorded on its proteins: FAD (3)

Swiss-Prot proteins (3 in 3 organisms):
- Aspergillus flavus (strain ATCC 200026 / FGSC A1120 / IAM 13836 / NRRL 3357 / JCM 12722 / SRRC 167): cpaO (B8NI10)
- Aspergillus oryzae (Yellow koji mold): cpaO (F5HN72)
- Aspergillus oryzae (strain ATCC 42149 / RIB 40) (Yellow koji mold): cpaO (Q2UG11)

This is EC 1.21.99.1, beta-cyclopiazonate dehydrogenase.
Other names: beta-cyclopiazonate oxidocyclase; beta-cyclopiazonic oxidocyclase
Class: Oxidoreductases (EC 1.-.-.-) > Catalyzing the reaction X-H + Y-H = 'X-Y' (EC 1.21.-.-) > With other acceptors (EC 1.21.99.-)
Comments:
- cytochrome c and various dyes can act as acceptor.
- Cyclopiazonate is a microbial toxin.
- Formerly EC 1.3.99.9.
